Terreic acid biosynthesis cluster protein D (gene ATD, UniProt Q0CJ58, HMDBP14448)

Organism: Aspergillus terreus NIH2624
Specific function: part of the gene cluster that mediates the biosynthesis of terreic acid, a quinone epoxide inhibitor of Bruton's tyrosine kinase (PubMed:24534845, PubMed:25265334). The first step of the pathway is the synthesis of 6-methylsalicylic acid (6-MSA) by the 6-methylsalicylic acid synthase atX (PubMed:9003280, PubMed:9438344, PubMed:25265334). In the biosynthesis of 6-MSA, atX utilizes one acetyl-CoA and three malonyl-CoAs as its substrates and catalyzes a series of programmed reactions including Claisen condensation, dehydration, reduction, and cyclization to yield 6-MSA (PubMed:9003280, PubMed:9438344, PubMed:25265334). The 6-methylsalicylic acid decarboxylase atA then catalyzes the decarboxylative hydroxylation of 6-MSA to 3-methylcatechol (PubMed:25265334). The next step is the conversion of 3-methylcatechol to terremutin via several oxidation steps involving the cytochrome P450 monooxygenase atE and probably also the cytochrome P450 monooxygenase atG (PubMed:25265334). Lastly, atC is required for the oxidation of terremutin to terreic acid (PubMed:25265334). No function could be assigned to atD yet, although it is involved in the biosynthesis of terreic acid (PubMed:25265334).

Associated metabolites:
Terreic acid

Gene Ontology:
Cellular component: integral to membrane

References:
PMID 9003280, PMID 9438344, PMID 10051623, PMID 24534845, PMID 25265334